Pathway figure: Schematic depicting a central role for transforming growth factor (TGF)B1 signaling in osteoclastogenesis and immune dysregulation of osteolytic Langerhans cell histiocytosis (LCH)
Paper: Morphoproteomics provides support for TGF-β pathway signaling in the osteoclastogenesis and immune dysregulation of osteolytic Langerhans cell histiocytosis. Sanda Alexandrescu, et al. Int J Clin Exp Pathol. 2012;5(6):503-511. PMC3430113, F4
Text mining of the figure suggests these Homo sapiens genes: LPA, PC, FASN, TGFB1, FOXP3, CD4, GLI2, STAT3

Caption: Schematic depicting a central role for transforming growth factor (TGF)-β1 signaling in osteoclastogenesis and immune dysregulation of osteolytic Langerhans cell histiocytosis (LCH). Specifically, TGF-β1 expression [,] and signaling in osteolytic LCH correlates with and could lead to:1) interleukin (IL)-11 [,,,] and in turn, both osteoclastogenesis [,] and the activation of signal transducer and activator of transcription (STAT)3 pathway [], evidenced by nuclear expression of phosphorylated (p)-STAT3 (Tyr 705) and subsequent expansion of the FoxP3 + population via IL-23 [,,]; 2) nuclear expression of glioma-associated oncogene protein (Gli)2 [,] leading to the formation of parathyroid hormone-related protein (PTHrP) and then to activation of RANKL with osteoclastogenesis [,,,]; 3)fatty acid synthase (FASN) expression with lipogenesis to include phosphocholine (choline-phospholipids have been described in LCH []) and phosphatidlycholine [], the substrate for phospholipase (PL)D1 with subsequent phosphatidic acid(PA) and lysophosphatidic acid (LPA) formation and in turn to complex activation of protein kinase C (PKC)-α, PLD1 and TGF-β1 [-]; 4) activation of PKC-α [-]; and 5) downregulation of CD8+ cell-associated immune surveillance[] and with activation of T regulatory (FoxP3+) cells [,-]. Targeted therapeutic possibilities in this context include metformin to : 1. Activate AMPK with inhibition of TGF-β{Smad3}-associated Gli2 and IL-11 signaling [-,,] and in turn, inhibition of PTHrP and RANKL signaling [,,] with reduced osteoclastogenesis; 2. Downregulate FASN [] leading to reduced substrate for the PLD1/PKC-α/TGF-β signaling axis; and 3. Inhibit STAT3 activation at tyrosine 705 []. Moderators of TGF-β pathway signaling related to immune dysregulation include: thalidomide, which has shown efficacy in blocking the TGF-β pathway [-] and clinically, in treating osteolytic LCH []; and metronomic cyclophosphamide , which targets T regulatory cells []. *Indicates protein analytes identified in osteolytic LCH.
